EC 7.1.1.11: ferredoxin--NAD(+) oxidoreductase (H(+)-transporting)

Other names: Rnf complex
Class: Translocases (EC 7.-.-.-) > Catalysing the translocation of hydrons (EC 7.1.-.-) > Hydron translocation or charge separation linked to oxidoreductase reactions (EC 7.1.1.-)
Reaction catalysed:
- 2 reduced [2Fe-2S]-[ferredoxin] + NAD(+) + 3 H(+)(in) = 2 oxidized [2Fe-2S]-[ferredoxin] + NADH + 2 H(+)(out)
Rhea reactions: 2 reduced [2Fe-2S]-[ferredoxin] + NAD(+) + 3 H(+)(in) = 2 oxidized [2Fe-2S]-[ferredoxin] + NADH + 2 H(+)(out) (RHEA:68632)
Comments:
- This iron-sulfur and flavin-containing electron transport complex, isolated from some anaerobic bacteria, couples the energy from reduction of NAD(+) by ferredoxin to pumping protons out of the cell, generating a proton motive force across the cytoplasmic membrane.
- Most similar complexes pump sodium ions rather than protons (cf. EC 7.2.1.2).
